Edrophonium
Bos taurus, Comparative Toxicogenomics Database, MeSH D004491

Edrophonium results in decreased activity of protein:
- ACHE (PMID 32795450)

Effects on cell and tissue processes:
- Edrophonium results in decreased cholinesterase activity, in Plasma (PMID 32795450)
